MNXR163744: germacra-1(10),4,11(13)-trien-12-oate,[reduced NADPH---hemoprotein reductase]:oxygen oxidoreductase (8alpha-hydroxylating)

Reaction: germacra-1(10),4,11(13)-trien-12-oate + [Reduced NADPH---hemoprotein reductase] + O2 = [Oxidized NADPH---hemoprotein reductase] + 8-epi-inunolide + 2 H2O
Not balanced or not checked.
EC numbers: 1.14.14.170 (8-epi-inunolide synthase)

The same reaction in each source database:
- KEGG R12275 (germacra-1(10),4,11(13)-trien-12-oate,[reduced NADPH---hemoprotein reductase]:oxygen oxidoreductase (8alpha-hydroxylating)): Germacrene A acid + [Reduced NADPH---hemoprotein reductase] + Oxygen <=> 8-epi-Inunolide + [Oxidized NADPH---hemoprotein reductase] + 2 H2O
